ARG2 (SGD:S000003607)
Organism: Saccharomyces cerevisiae S288C
Type: Gene Ontology causal activity model

Annotated activities:
- ARG2 has L-glutamate N-acetyltransferase activity, acting on acetyl-CoA as donor [mutant phenotype: PMID 11553611]
- ARG2 acts in L-ornithine biosynthetic process [mutant phenotype: PMID 11553611]
Other statements:
- ARG2 (located in mitochondrial matrix) [direct assay: PMID 205532]